Caption: The primary pathway through which class I PI3K activates mTORC1. Growth factors (including hormones, cytokines, and chemokines) activate RTKs or GPCRs which, through a variety of mechanisms, activate PI3K. PI3K generates PIP3 which specifically binds Akt and PDK1 promoting the phosphorylation and activation of Akt by PDK1. Phosphorylation of Akt by mTORC2 boosts its activity several-fold and mTORC2 activation is at least partially PI3K-dependent. Akt inhibits the TSC complex, the specific GAP for the small GTPase Rheb, through multi-site phosphorylation of the TSC2 subunit. This relieves inhibition of Rheb, allowing it to become activate and stimulate mTORC1 kinase activity. Once mTORC1 is activated by Rheb, the simultaneous phosphorylation of its inhibitory subunit PRAS40 by Akt and mTORC1 itself causes PRAS40 to dissociate from mTORC1. This is thought to increase substrate access to the complex. Glucose, oxygen, and energy levels are also sensed upstream of the TSC complex. Amino acids (and glucose) are sensed upstream of mTORC1 via pathways that regulate the Rag GTPases, which do not directly activate mTORC1 but serve to bring it into proximity with Rheb in cells. mTORC1 directly phosphorylates numerous substrates including S6K and 4E-BP which mediate its control of anabolic metabolism, cellular growth, and proliferation.
Paper: Regulation of mTORC1 by PI3K Signaling. Christian C. Dibble, et al. Trends Cell Biol. ;25(9):545-555. PMC4734635, Figure 1
Pathway figure: Primary pathway through which class I PI3K activates mTORC1
